MYC (v-myc myelocytomatosis viral oncogene homolog (avian)) (part 2 of 3)
Signalling relations curated in SPIKE. Organism: Homo sapiens.

Downstream: MYC activates (+) XTBD1 by transcription regulation. MYC putative target genes [Zeller 2006, PMID 17093053]
Downstream: MYC activates (+) DPH6 by transcription regulation. MYC putative target genes [Zeller 2006, PMID 17093053]
Downstream: MYC activates (+) NAA38 by transcription regulation. MYC putative target genes [Zeller 2006, PMID 17093053]
Downstream: MYC activates (+) TICRR by transcription regulation. MYC putative target genes [Zeller 2006, PMID 17093053]
Downstream: MYC activates (+) TAF1D by transcription regulation. MYC putative target genes [Zeller 2006, PMID 17093053]
Downstream: MYC activates (+) MRI1 by transcription regulation. MYC putative target genes [Zeller 2006, PMID 17093053]
Downstream: MYC activates (+) PALS2 by transcription regulation. MYC putative target genes [Zeller 2006, PMID 17093053]
Downstream: MYC inhibits (-) MOB3B by transcription regulation. MYC putative target genes [Zeller 2006, PMID 17093053]
Downstream: MYC activates (+) FAR2 by transcription regulation. MYC putative target genes [Zeller 2006, PMID 17093053]
Downstream: MYC inhibits (-) MLLT3 by transcription regulation. MYC putative target genes [Zeller 2006, PMID 17093053]
Downstream: MYC activates (+) MGST2 by transcription regulation. MYC putative target genes [Zeller 2006, PMID 17093053]
Downstream: MYC inhibits (-) OGA by transcription regulation. MYC putative target genes [Zeller 2006, PMID 17093053]
Downstream: MYC activates (+) CAMKV by transcription regulation. MYC putative target genes [Zeller 2006, PMID 17093053]
Downstream: MYC inhibits (-) LY96 by transcription regulation. MYC putative target genes [Zeller 2006, PMID 17093053]
Downstream: MYC activates (+) CAPRIN1 by transcription regulation. MYC putative target genes [Zeller 2006, PMID 17093053]
Downstream: MYC inhibits (-) MAP3K8 by transcription regulation. MYC putative target genes [Zeller 2006, PMID 17093053]
Downstream: MYC inhibits (-) MAPK1 by transcription regulation. MYC putative target genes [Zeller 2006, PMID 17093053]
Downstream: MYC activates (+) MCM4 by transcription regulation. MYC putative target genes [Zeller 2006, PMID 17093053]
Downstream: MYC activates (+) METAP1 by transcription regulation. MYC putative target genes [Zeller 2006, PMID 17093053]
Downstream: MYC activates (+) MATK by transcription regulation. MYC putative target genes [Zeller 2006, PMID 17093053]
Downstream: MYC activates (+) MAZ by transcription regulation. MYC putative target genes [Zeller 2006, PMID 17093053]
Downstream: MYC activates (+) MBNL1 by transcription regulation. MYC putative target genes [Zeller 2006, PMID 17093053]
Downstream: MYC activates (+) MCM3 by transcription regulation. MYC putative target genes [Zeller 2006, PMID 17093053]
Downstream: MYC activates (+) CERS2 by transcription regulation. MYC putative target genes [Zeller 2006, PMID 17093053]
Downstream: MYC activates (+) LDHA by transcription regulation. MYC putative target genes [Zeller 2006, PMID 17093053]
Downstream: MYC inhibits (-) LASP1 by transcription regulation. MYC putative target genes [Zeller 2006, PMID 17093053]
Downstream: MYC activates (+) LTA4H by transcription regulation. MYC putative target genes [Zeller 2006, PMID 17093053]
Downstream: MYC activates (+) LSM11 by transcription regulation. MYC putative target genes [Zeller 2006, PMID 17093053]
Downstream: MYC activates (+) LSS by transcription regulation. MYC putative target genes [Zeller 2006, PMID 17093053]
Downstream: MYC inhibits (-) LNPEP by transcription regulation. MYC putative target genes [Zeller 2006, PMID 17093053]
Downstream: MYC activates (+) ADGRL1 by transcription regulation. MYC putative target genes [Zeller 2006, PMID 17093053]
Downstream: MYC activates (+) LEF1 by transcription regulation. MYC putative target genes [Zeller 2006, PMID 17093053]
Downstream: MYC inhibits (-) LILRB4 by transcription regulation. MYC putative target genes [Zeller 2006, PMID 17093053]
Downstream: MYC inhibits (-) KIAA0513 by transcription regulation. MYC putative target genes [Zeller 2006, PMID 17093053]
Downstream: MYC inhibits (-) ATG14 by transcription regulation. MYC putative target genes [Zeller 2006, PMID 17093053]
Downstream: MYC inhibits (-) DOP1A by transcription regulation. MYC putative target genes [Zeller 2006, PMID 17093053]
Downstream: MYC inhibits (-) ODF2L by transcription regulation. MYC putative target genes [Zeller 2006, PMID 17093053]
Downstream: MYC inhibits (-) GPCPD1 by transcription regulation. MYC putative target genes [Zeller 2006, PMID 17093053]
Downstream: MYC inhibits (-) CALCOCO1 by transcription regulation. MYC putative target genes [Zeller 2006, PMID 17093053]
Downstream: MYC activates (+) KIF9 by transcription regulation. MYC putative target genes [Zeller 2006, PMID 17093053]
Downstream: MYC inhibits (-) KLHL14 by transcription regulation. MYC putative target genes [Zeller 2006, PMID 17093053]
Downstream: MYC activates (+) KPNA4 by transcription regulation. MYC putative target genes [Zeller 2006, PMID 17093053]
Downstream: MYC inhibits (-) LAPTM5 by transcription regulation. MYC putative target genes [Zeller 2006, PMID 17093053]
Downstream: MYC inhibits (-) GARRE1 by transcription regulation. MYC putative target genes [Zeller 2006, PMID 17093053]
Downstream: MYC activates (+) AIMP2 by transcription regulation. MYC putative target genes [Zeller 2006, PMID 17093053]
Downstream: MYC activates (+) KCMF1 by transcription regulation. MYC putative target genes [Zeller 2006, PMID 17093053]
Downstream: MYC inhibits (-) KCNN3 by transcription regulation. MYC putative target genes [Zeller 2006, PMID 17093053]
Downstream: MYC inhibits (-) JUN by transcription regulation. MYC putative target genes [Zeller 2006, PMID 17093053]
Downstream: MYC activates (+) KARS1 by transcription regulation. MYC putative target genes [Zeller 2006, PMID 17093053]
Downstream: MYC inhibits (-) SUSD6 by transcription regulation. MYC putative target genes [Zeller 2006, PMID 17093053]
Downstream: MYC activates (+) DCUN1D4 by transcription regulation. MYC putative target genes [Zeller 2006, PMID 17093053]
Downstream: MYC inhibits (-) CMTR1 by transcription regulation. MYC putative target genes [Zeller 2006, PMID 17093053]
Downstream: MYC activates (+) RRP1B by transcription regulation. MYC putative target genes [Zeller 2006, PMID 17093053]
Downstream: MYC activates (+) GEMIN4 by transcription regulation. MYC putative target genes [Zeller 2006, PMID 17093053]
Downstream: MYC activates (+) GCSH by transcription regulation. MYC putative target genes [Zeller 2006, PMID 17093053]
Downstream: MYC activates (+) GGH by transcription regulation. MYC putative target genes [Zeller 2006, PMID 17093053]
Downstream: MYC activates (+) GEMIN5 by transcription regulation. MYC putative target genes [Zeller 2006, PMID 17093053]
Downstream: MYC activates (+) GLDC by transcription regulation. MYC putative target genes [Zeller 2006, PMID 17093053]
Downstream: MYC inhibits (-) GLCCI1 by transcription regulation. MYC putative target genes [Zeller 2006, PMID 17093053]
Downstream: MYC activates (+) GLRX2 by transcription regulation. MYC putative target genes [Zeller 2006, PMID 17093053]
Downstream: MYC activates (+) GALNT2 by transcription regulation. MYC putative target genes [Zeller 2006, PMID 17093053]
Downstream: MYC inhibits (-) GBGT1 by transcription regulation. MYC putative target genes [Zeller 2006, PMID 17093053]
Downstream: MYC activates (+) GCN1 by transcription regulation. MYC putative target genes [Zeller 2006, PMID 17093053]
Downstream: MYC activates (+) ADGRA3 by transcription regulation. MYC putative target genes [Zeller 2006, PMID 17093053]
Downstream: MYC activates (+) GPHN by transcription regulation. MYC putative target genes [Zeller 2006, PMID 17093053]
Downstream: MYC activates (+) GOLIM4 by transcription regulation. MYC putative target genes [Zeller 2006, PMID 17093053]
Downstream: MYC activates (+) GOLM1 by transcription regulation. MYC putative target genes [Zeller 2006, PMID 17093053]
Downstream: MYC activates (+) GRPEL2 by transcription regulation. MYC putative target genes [Zeller 2006, PMID 17093053]
Downstream: MYC activates (+) GRPEL1 by transcription regulation. MYC putative target genes [Zeller 2006, PMID 17093053]
Downstream: MYC activates (+) GNG10 by transcription regulation. MYC putative target genes [Zeller 2006, PMID 17093053]
Downstream: MYC inhibits (-) GNG2 by transcription regulation. MYC putative target genes [Zeller 2006, PMID 17093053]
Downstream: MYC activates (+) GLUD1 by transcription regulation. MYC putative target genes [Zeller 2006, PMID 17093053]
Downstream: MYC inhibits (-) GNAS by transcription regulation. MYC putative target genes [Zeller 2006, PMID 17093053]
Downstream: MYC activates (+) UBE2K by transcription regulation. MYC putative target genes [Zeller 2006, PMID 17093053]
Downstream: MYC activates (+) HDLBP by transcription regulation. MYC putative target genes [Zeller 2006, PMID 17093053]
Downstream: MYC inhibits (-) HERPUD1 by transcription regulation. MYC putative target genes [Zeller 2006, PMID 17093053]
Downstream: MYC activates (+) HIC2 by transcription regulation. MYC putative target genes [Zeller 2006, PMID 17093053]
Downstream: MYC inhibits (-) HIP1 by transcription regulation. MYC putative target genes [Zeller 2006, PMID 17093053]
Downstream: MYC inhibits (-) H6PD by transcription regulation. MYC putative target genes [Zeller 2006, PMID 17093053]
Downstream: MYC activates (+) GTF3A by transcription regulation. MYC putative target genes [Zeller 2006, PMID 17093053]
Downstream: MYC inhibits (-) HCST by transcription regulation. MYC putative target genes [Zeller 2006, PMID 17093053]
Downstream: MYC inhibits (-) HCK by transcription regulation. MYC putative target genes [Zeller 2006, PMID 17093053]
Downstream: MYC activates (+) GSPT1 by transcription regulation. MYC putative target genes [Zeller 2006, PMID 17093053]
Downstream: MYC activates (+) HNRNPR by transcription regulation. MYC putative target genes [Zeller 2006, PMID 17093053]
Downstream: MYC activates (+) HNRNPU by transcription regulation. MYC putative target genes [Zeller 2006, PMID 17093053]
Downstream: MYC activates (+) HNRNPAB by transcription regulation. MYC putative target genes [Zeller 2006, PMID 17093053]
Downstream: MYC activates (+) HNRNPF by transcription regulation. MYC putative target genes [Zeller 2006, PMID 17093053]
Downstream: MYC activates (+) HNRNPA3 by transcription regulation. MYC putative target genes [Zeller 2006, PMID 17093053]
Downstream: MYC activates (+) JPT1 by transcription regulation. MYC putative target genes [Zeller 2006, PMID 17093053]
Downstream: MYC activates (+) HMGCR by transcription regulation. MYC putative target genes [Zeller 2006, PMID 17093053]
Downstream: MYC activates (+) HMGB1 by transcription regulation. MYC putative target genes [Zeller 2006, PMID 17093053]
Downstream: MYC activates (+) HMGA1 by transcription regulation. MYC putative target genes [Zeller 2006, PMID 17093053]
Downstream: MYC inhibits (-) HLA-E by transcription regulation. MYC putative target genes [Zeller 2006, PMID 17093053]
Downstream: MYC inhibits (-) IFITM2 by transcription regulation. MYC putative target genes [Zeller 2006, PMID 17093053]
Downstream: MYC activates (+) IFRD2 by transcription regulation. MYC putative target genes [Zeller 2006, PMID 17093053]
Downstream: MYC activates (+) IL17D by transcription regulation. MYC putative target genes [Zeller 2006, PMID 17093053]
Downstream: MYC activates (+) HS2ST1 by transcription regulation. MYC putative target genes [Zeller 2006, PMID 17093053]
Downstream: MYC activates (+) TEX2 by transcription regulation. MYC putative target genes [Zeller 2006, PMID 17093053]
Downstream: MYC activates (+) HSPA5 by transcription regulation. MYC putative target genes [Zeller 2006, PMID 17093053]
Downstream: MYC inhibits (-) ICAM1 by transcription regulation. MYC putative target genes [Zeller 2006, PMID 17093053]
Downstream: MYC activates (+) IARS1 by transcription regulation. MYC putative target genes [Zeller 2006, PMID 17093053]
Downstream: MYC inhibits (-) IER2 by transcription regulation. MYC putative target genes [Zeller 2006, PMID 17093053]
Downstream: MYC activates (+) IDH3B by transcription regulation. MYC putative target genes [Zeller 2006, PMID 17093053]
Downstream: MYC inhibits (-) ITPKB by transcription regulation. MYC putative target genes [Zeller 2006, PMID 17093053]
Downstream: MYC inhibits (-) ITPR2 by transcription regulation. MYC putative target genes [Zeller 2006, PMID 17093053]
Downstream: MYC activates (+) IPO7 by transcription regulation. MYC putative target genes [Zeller 2006, PMID 17093053]
Downstream: MYC activates (+) IMPDH1 by transcription regulation. MYC putative target genes [Zeller 2006, PMID 17093053]
Downstream: MYC activates (+) IMMP2L by transcription regulation. MYC putative target genes [Zeller 2006, PMID 17093053]
Downstream: MYC inhibits (-) IL4R by transcription regulation. MYC putative target genes [Zeller 2006, PMID 17093053]
Downstream: MYC inhibits (-) ITGA4 by transcription regulation. MYC putative target genes [Zeller 2006, PMID 17093053]
Downstream: MYC activates (+) ISYNA1 by transcription regulation. MYC putative target genes [Zeller 2006, PMID 17093053]
Downstream: MYC inhibits (-) IRF5 by transcription regulation. MYC putative target genes [Zeller 2006, PMID 17093053]
Downstream: MYC inhibits (-) IRF2 by transcription regulation. MYC putative target genes [Zeller 2006, PMID 17093053]
Downstream: MYC activates (+) EXO1 by transcription regulation. MYC putative target genes [Zeller 2006, PMID 17093053]
Downstream: MYC activates (+) EXOSC5 by transcription regulation. MYC putative target genes [Zeller 2006, PMID 17093053]
Downstream: MYC activates (+) EXOSC7 by transcription regulation. MYC putative target genes [Zeller 2006, PMID 17093053]
Downstream: MYC inhibits (-) FA2H by transcription regulation. MYC putative target genes [Zeller 2006, PMID 17093053]
Downstream: MYC activates (+) FAH by transcription regulation. MYC putative target genes [Zeller 2006, PMID 17093053]
Downstream: MYC activates (+) FAIM by transcription regulation. MYC putative target genes [Zeller 2006, PMID 17093053]
Downstream: MYC activates (+) HAUS6 by transcription regulation. MYC putative target genes [Zeller 2006, PMID 17093053]
Downstream: MYC activates (+) FBXL6 by transcription regulation. MYC putative target genes [Zeller 2006, PMID 17093053]
Downstream: MYC inhibits (-) EVL by transcription regulation. MYC putative target genes [Zeller 2006, PMID 17093053]
Downstream: MYC inhibits (-) FBXO10 by transcription regulation. MYC putative target genes [Zeller 2006, PMID 17093053]
Downstream: MYC activates (+) MTURN by transcription regulation. MYC putative target genes [Zeller 2006, PMID 17093053]
Downstream: MYC activates (+) ENO1 by transcription regulation. MYC putative target genes [Zeller 2006, PMID 17093053]
Downstream: MYC activates (+) EIF3E by transcription regulation. MYC putative target genes [Zeller 2006, PMID 17093053]
Downstream: MYC activates (+) EIF3B by transcription regulation. MYC putative target genes [Zeller 2006, PMID 17093053]
Downstream: MYC activates (+) DNTTIP2 by transcription regulation. MYC putative target genes [Zeller 2006, PMID 17093053]
Downstream: MYC inhibits (-) ESR2 by transcription regulation. MYC putative target genes [Zeller 2006, PMID 17093053]
Downstream: MYC inhibits (-) ENTPD1 by transcription regulation. MYC putative target genes [Zeller 2006, PMID 17093053]
Downstream: MYC inhibits (-) EPS15 by transcription regulation. MYC putative target genes [Zeller 2006, PMID 17093053]
Downstream: MYC inhibits (-) PMAIP1 by transcription regulation [Ceballos 2005, PMID 15856024]
Downstream: MYC inhibits (-) EVI2A by transcription regulation. MYC putative target genes [Zeller 2006, PMID 17093053]
Downstream: MYC inhibits (-) ETV6 by transcription regulation. MYC putative target genes [Zeller 2006, PMID 17093053]
Downstream: MYC activates (+) NAA25 by transcription regulation. MYC putative target genes [Zeller 2006, PMID 17093053]
Downstream: MYC activates (+) GUF1 by transcription regulation. MYC putative target genes [Zeller 2006, PMID 17093053]
Downstream: MYC inhibits (-) NIPAL2 by transcription regulation. MYC putative target genes [Zeller 2006, PMID 17093053]
Downstream: MYC inhibits (-) SHFL by transcription regulation. MYC putative target genes [Zeller 2006, PMID 17093053]
Downstream: MYC activates (+) COA7 by transcription regulation. MYC putative target genes [Zeller 2006, PMID 17093053]
Downstream: MYC activates (+) WDR75 by transcription regulation. MYC putative target genes [Zeller 2006, PMID 17093053]
Downstream: MYC inhibits (-) S100PBP by transcription regulation. MYC putative target genes [Zeller 2006, PMID 17093053]
Downstream: MYC activates (+) INTS10 by transcription regulation. MYC putative target genes [Zeller 2006, PMID 17093053]
Downstream: MYC activates (+) NAT10 by transcription regulation. MYC putative target genes [Zeller 2006, PMID 17093053]
Downstream: MYC inhibits (-) CCDC91 by transcription regulation. MYC putative target genes [Zeller 2006, PMID 17093053]
Downstream: MYC activates (+) NDC1 by transcription regulation. MYC putative target genes [Zeller 2006, PMID 17093053]
Downstream: MYC activates (+) DARS2 by transcription regulation. MYC putative target genes [Zeller 2006, PMID 17093053]
Downstream: MYC inhibits (-) TBC1D10C by transcription regulation. MYC putative target genes [Zeller 2006, PMID 17093053]
Downstream: MYC activates (+) PRPF38B by transcription regulation. MYC putative target genes [Zeller 2006, PMID 17093053]
Downstream: MYC activates (+) FKBP11 by transcription regulation. MYC putative target genes [Zeller 2006, PMID 17093053]
Downstream: MYC inhibits (-) ATG16L2 by transcription regulation. MYC putative target genes [Zeller 2006, PMID 17093053]
Downstream: MYC inhibits (-) FGD2 by transcription regulation. MYC putative target genes [Zeller 2006, PMID 17093053]
Downstream: MYC inhibits (-) FGFR1 by transcription regulation. MYC putative target genes [Zeller 2006, PMID 17093053]
Downstream: MYC activates (+) FBXO31 by transcription regulation. MYC putative target genes [Zeller 2006, PMID 17093053]
Downstream: MYC inhibits (-) FCGR2A by transcription regulation. MYC putative target genes [Zeller 2006, PMID 17093053]
Downstream: MYC inhibits (-) ZNF362 by transcription regulation. MYC putative target genes [Zeller 2006, PMID 17093053]
Downstream: MYC inhibits (-) SAMTOR by transcription regulation. MYC putative target genes [Zeller 2006, PMID 17093053]
Downstream: MYC activates (+) MANEAL by transcription regulation. MYC putative target genes [Zeller 2006, PMID 17093053]
Downstream: MYC activates (+) FAM241A by transcription regulation. MYC putative target genes [Zeller 2006, PMID 17093053]
Downstream: MYC activates (+) TMEM192 by transcription regulation. MYC putative target genes [Zeller 2006, PMID 17093053]
Downstream: MYC inhibits (-) FOXP4 by transcription regulation. MYC putative target genes [Zeller 2006, PMID 17093053]
Downstream: MYC inhibits (-) FNBP1 by transcription regulation. MYC putative target genes [Zeller 2006, PMID 17093053]
Downstream: MYC inhibits (-) FSTL3 by transcription regulation. MYC putative target genes [Zeller 2006, PMID 17093053]
Downstream: MYC activates (+) NCS1 by transcription regulation. MYC putative target genes [Zeller 2006, PMID 17093053]
Downstream: MYC activates (+) MND1 by transcription regulation. MYC putative target genes [Zeller 2006, PMID 17093053]
Downstream: MYC activates (+) PUS7 by transcription regulation. MYC putative target genes [Zeller 2006, PMID 17093053]
Downstream: MYC activates (+) MIEF1 by transcription regulation. MYC putative target genes [Zeller 2006, PMID 17093053]
Downstream: MYC activates (+) NOL10 by transcription regulation. MYC putative target genes [Zeller 2006, PMID 17093053]
Downstream: MYC activates (+) METTL8 by transcription regulation. MYC putative target genes [Zeller 2006, PMID 17093053]
Downstream: MYC inhibits (-) CCDC92 by transcription regulation. MYC putative target genes [Zeller 2006, PMID 17093053]
Downstream: MYC activates (+) TMEM135 by transcription regulation. MYC putative target genes [Zeller 2006, PMID 17093053]
Downstream: MYC activates (+) QSER1 by transcription regulation. MYC putative target genes [Zeller 2006, PMID 17093053]
Downstream: MYC activates (+) AGBL5 by transcription regulation. MYC putative target genes [Zeller 2006, PMID 17093053]
Downstream: MYC activates (+) NARS2 by transcription regulation. MYC putative target genes [Zeller 2006, PMID 17093053]
Downstream: MYC inhibits (-) TMEM164 by transcription regulation. MYC putative target genes [Zeller 2006, PMID 17093053]
Downstream: MYC activates (+) DNAJB6 by transcription regulation. MYC putative target genes [Zeller 2006, PMID 17093053]
Downstream: MYC activates (+) DNAJC12 by transcription regulation. MYC putative target genes [Zeller 2006, PMID 17093053]
Downstream: MYC activates (+) DNMT3B by transcription regulation. MYC putative target genes [Zeller 2006, PMID 17093053]
Downstream: MYC inhibits (-) DOCK10 by transcription regulation. MYC putative target genes [Zeller 2006, PMID 17093053]
Downstream: MYC activates (+) DHX15 by transcription regulation. MYC putative target genes [Zeller 2006, PMID 17093053]
Downstream: MYC activates (+) DHODH by transcription regulation. MYC putative target genes [Zeller 2006, PMID 17093053]
Downstream: MYC activates (+) DHX37 by transcription regulation. MYC putative target genes [Zeller 2006, PMID 17093053]
Downstream: MYC activates (+) DHX30 by transcription regulation. MYC putative target genes [Zeller 2006, PMID 17093053]
Downstream: MYC activates (+) DNAJA3 by transcription regulation. MYC putative target genes [Zeller 2006, PMID 17093053]
Downstream: MYC activates (+) DKC1 by transcription regulation. MYC putative target genes [Zeller 2006, PMID 17093053]
Downstream: MYC activates (+) EIF3J by transcription regulation. MYC putative target genes [Zeller 2006, PMID 17093053]
Downstream: MYC inhibits (-) EHD1 by transcription regulation. MYC putative target genes [Zeller 2006, PMID 17093053]
Downstream: MYC activates (+) EIF2B3 by transcription regulation. MYC putative target genes [Zeller 2006, PMID 17093053]
Downstream: MYC activates (+) DPH2 by transcription regulation. MYC putative target genes [Zeller 2006, PMID 17093053]
Downstream: MYC inhibits (-) DOCK8 by transcription regulation. MYC putative target genes [Zeller 2006, PMID 17093053]
Downstream: MYC inhibits (-) DOCK11 by transcription regulation. MYC putative target genes [Zeller 2006, PMID 17093053]
Downstream: MYC activates (+) COA4 by transcription regulation. MYC putative target genes [Zeller 2006, PMID 17093053]
Downstream: MYC activates (+) DVL1 by transcription regulation. MYC putative target genes [Zeller 2006, PMID 17093053]
Downstream: MYC activates (+) DSG2 by transcription regulation. MYC putative target genes [Zeller 2006, PMID 17093053]
Downstream: MYC activates (+) PSMG1 by transcription regulation. MYC putative target genes [Zeller 2006, PMID 17093053]
Downstream: MYC activates (+) CTSC by transcription regulation. MYC putative target genes [Zeller 2006, PMID 17093053]
Downstream: MYC activates (+) TXLNG by transcription regulation. MYC putative target genes [Zeller 2006, PMID 17093053]
Downstream: MYC activates (+) KAT14 by transcription regulation. MYC putative target genes [Zeller 2006, PMID 17093053]
Downstream: MYC activates (+) CTDSPL by transcription regulation. MYC putative target genes [Zeller 2006, PMID 17093053]
Downstream: MYC activates (+) CTPS1 by transcription regulation. MYC putative target genes [Zeller 2006, PMID 17093053]
Downstream: MYC inhibits (-) CTSB by transcription regulation. MYC putative target genes [Zeller 2006, PMID 17093053]
Downstream: MYC activates (+) CLPTM1L by transcription regulation. MYC putative target genes [Zeller 2006, PMID 17093053]
Downstream: MYC activates (+) CDK12 by transcription regulation. MYC putative target genes [Zeller 2006, PMID 17093053]
Downstream: MYC activates (+) CSE1L by transcription regulation. MYC putative target genes [Zeller 2006, PMID 17093053]
Downstream: MYC activates (+) YBX3 by transcription regulation. MYC putative target genes [Zeller 2006, PMID 17093053]
Downstream: MYC activates (+) DGCR6 by transcription regulation. MYC putative target genes [Zeller 2006, PMID 17093053]
Downstream: MYC inhibits (-) DEPDC5 by transcription regulation. MYC putative target genes [Zeller 2006, PMID 17093053]
Downstream: MYC activates (+) ELP5 by transcription regulation. MYC putative target genes [Zeller 2006, PMID 17093053]
Downstream: MYC activates (+) DDX31 by transcription regulation. MYC putative target genes [Zeller 2006, PMID 17093053]
Downstream: MYC activates (+) DDX51 by transcription regulation. MYC putative target genes [Zeller 2006, PMID 17093053]
Downstream: MYC activates (+) DDX1 by transcription regulation. MYC putative target genes [Zeller 2006, PMID 17093053]
Downstream: MYC inhibits (-) DAPK2 by transcription regulation. MYC putative target genes [Zeller 2006, PMID 17093053]
Downstream: MYC activates (+) UBXN8 by transcription regulation. MYC putative target genes [Zeller 2006, PMID 17093053]
Downstream: MYC activates (+) RRP1 by transcription regulation. MYC putative target genes [Zeller 2006, PMID 17093053]
Downstream: MYC activates (+) CYCS by transcription regulation. MYC putative target genes [Zeller 2006, PMID 17093053]
Downstream: MYC activates (+) RIOX2 by transcription regulation [Tsuneoka 2002, PMID 12091391] [Zeller 2006, PMID 17093053]
Downstream: MYC inhibits (-) SLC9D1 by transcription regulation. MYC putative target genes [Zeller 2006, PMID 17093053]
Downstream: MYC activates (+) MIR17HG by transcription regulation. MYC putative target genes [Wong 2010, PMID 20406979] [Zeller 2006, PMID 17093053]
Downstream: MYC activates (+) CEP76 by transcription regulation. MYC putative target genes [Zeller 2006, PMID 17093053]
Downstream: MYC activates (+) TSEN15 by transcription regulation. MYC putative target genes [Zeller 2006, PMID 17093053]
Downstream: MYC inhibits (-) NIBAN1 by transcription regulation. MYC putative target genes [Zeller 2006, PMID 17093053]
Downstream: MYC activates (+) ADISSP by transcription regulation. MYC putative target genes [Zeller 2006, PMID 17093053]
Downstream: MYC activates (+) SKA3 by transcription regulation. MYC putative target genes [Zeller 2006, PMID 17093053]
Downstream: MYC activates (+) DNAAF2 by transcription regulation. MYC putative target genes [Zeller 2006, PMID 17093053]
Downstream: MYC inhibits (-) DGLUCY by transcription regulation. MYC putative target genes [Zeller 2006, PMID 17093053]
Downstream: MYC activates (+) SKA1 by transcription regulation. MYC putative target genes [Zeller 2006, PMID 17093053]
Downstream: MYC activates (+) BNIP3 by transcription regulation. MYC putative target genes [Zeller 2006, PMID 17093053]
Downstream: MYC activates (+) BUB3 by transcription regulation. MYC putative target genes [Zeller 2006, PMID 17093053]
Downstream: MYC activates (+) MCMBP by transcription regulation. MYC putative target genes [Zeller 2006, PMID 17093053]
Downstream: MYC activates (+) BUB1 by transcription regulation. MYC putative target genes [Zeller 2006, PMID 17093053]
Downstream: MYC activates (+) BUB1B by transcription regulation. MYC putative target genes [Zeller 2006, PMID 17093053]
Downstream: MYC inhibits (-) KLHL28 by transcription regulation. MYC putative target genes [Zeller 2006, PMID 17093053]
Downstream: MYC inhibits (-) BTG1 by transcription regulation. MYC putative target genes [Zeller 2006, PMID 17093053]
Downstream: MYC inhibits (-) BNIP3L by transcription regulation. MYC putative target genes [Zeller 2006, PMID 17093053]
Downstream: MYC inhibits (-) STAP1 by transcription regulation. MYC putative target genes [Zeller 2006, PMID 17093053]
Downstream: MYC inhibits (-) DAGLA by transcription regulation. MYC putative target genes [Zeller 2006, PMID 17093053]
Downstream: MYC activates (+) BAG1 by transcription regulation. MYC putative target genes [Zeller 2006, PMID 17093053]
Downstream: MYC inhibits (-) BASP1 by transcription regulation. MYC putative target genes [Zeller 2006, PMID 17093053]
Downstream: MYC inhibits (-) BCL2 by transcription regulation. MYC putative target genes [Zeller 2006, PMID 17093053]
Downstream: MYC inhibits (-) BCL2A1 by transcription regulation. MYC putative target genes [Zeller 2006, PMID 17093053]
Downstream: MYC inhibits (-) BCL3 by transcription regulation. MYC putative target genes [Zeller 2006, PMID 17093053]
Downstream: MYC activates (+) BCLAF1 by transcription regulation. MYC putative target genes [Zeller 2006, PMID 17093053]
Downstream: MYC inhibits (-) BHLHE41 by transcription regulation. MYC putative target genes [Zeller 2006, PMID 17093053]
Downstream: MYC activates (+) BICD2 by transcription regulation. MYC putative target genes [Zeller 2006, PMID 17093053]
Downstream: MYC activates (+) BMP7 by transcription regulation. MYC putative target genes [Zeller 2006, PMID 17093053]
Downstream: MYC inhibits (-) BLK by transcription regulation. MYC putative target genes [Zeller 2006, PMID 17093053]
Downstream: MYC activates (+) ATP2A2 by transcription regulation. MYC putative target genes [Zeller 2006, PMID 17093053]
Downstream: MYC inhibits (-) ATP2B4 by transcription regulation. MYC putative target genes [Zeller 2006, PMID 17093053]
Downstream: MYC activates (+) ATP1A1 by transcription regulation. MYC putative target genes [Zeller 2006, PMID 17093053]